Olfr1230 (MGI:MGI:3031064)
GO-CAM causal activity model. Organism: Mus musculus.

Annotated activities:
- Or4c123 acts causally upstream of or within G protein-coupled receptor signaling pathway [sequence alignment: PMID 14611657]
- Or4c123 acts causally upstream of or within sensory perception of smell [sequence alignment: PMID 14611657]
- Or4c123 has olfactory receptor activity [sequence alignment: PMID 14611657]
Other statements:
- Or4c123 (located in membrane) [sequence alignment: PMID 14611657]